Organism: Buchnera aphidicola subsp. Baizongia pistaciae (strain Bp)

Sub-pathway: L-leucine from 3-methyl-2-oxobutanoate
Step 1 of 4: Putative 2-isopropylmalate synthase, gene leuA (bbp_493), UniProt Q89A49, EC 2.3.3.13
  3-methyl-2-oxobutanoate + acetyl-CoA + H2O = (2S)-2-isopropylmalate + CoA + H(+) [RHEA:21524]
  Cofactors: Mn(2+)
  Location: Cytoplasm
  Evidence for the pathway: by similarity
Step 2 of 4: 3-isopropylmalate dehydratase large subunit, gene leuC (bbp_495), UniProt P59519, EC 4.2.1.33
  (2R,3S)-3-isopropylmalate = (2S)-2-isopropylmalate [RHEA:32287]
  Cofactors: [4Fe-4S] cluster
  Function: Catalyzes the isomerization between 2-isopropylmalate and 3-isopropylmalate, via the formation of 2-isopropylmaleate.
  Evidence for the pathway: by sequence model
Step 2 of 4: 3-isopropylmalate dehydratase small subunit, gene leuD (bbp_494), UniProt P59516, EC 4.2.1.33
  (2R,3S)-3-isopropylmalate = (2S)-2-isopropylmalate [RHEA:32287]
  Evidence for the pathway: by sequence model
Step 3 of 4: 3-isopropylmalate dehydrogenase, gene leuB (bbp_496), UniProt P59515, EC 1.1.1.85
  (2R,3S)-3-isopropylmalate + NAD(+) = 4-methyl-2-oxopentanoate + CO2 + NADH [RHEA:32271]
  Cofactors: Mg(2+), Mn(2+)
  Location: Cytoplasm
  Evidence for the pathway: by sequence model

Pathway: L-leucine biosynthesis (amino-acid biosynthesis) in Buchnera aphidicola subsp. Baizongia pistaciae (strain Bp).
